(+)-camphor biosynthesis

Organisms with evidence: Salvia officinalis
Source: PlantCyc 17.0

Identifier: PWY-6990
Pathway class: Camphor Biosynthesis
Linked pathways: geranyl pyrophosphate -> geranyl pyrophosphate biosynthesis
Expected taxonomic range: Viridiplantae
References: PMID 3310901, 16661761, 10906, 921300, 42356, 677891, 42357

Summary:
Camphor is a bicyclic monoterpene with a characteristic pungent odor and taste. Two enantiomers occur naturally - (+)-camphor, which is produced by several trees, including the camphor tree (Cinnamomum camphora), and (-)-camphor, which is found in essential oils of several plants (see (-)-camphor biosynthesis). (+)-camphor is one of the major components of the volatile oil of sage (Salvia officinalis), where it appears to function as a phytotoxin inhibiting the growth of competing grasses. Immature sage leaves synthesize and accumulate camphor most rapidly, and the camphor content of the leaves increases as they expand [PMID 16661761]. The first proposal for a pathway for (+)-camphor biosynthesis suggested that neryl diphosphate was converted to (+)-borneol, which was then dehydrogenated to camphor [PMID 10906]. Subsequent studies showed that a cyclic pyrophosphate intermediate was involved [PMID 921300] and that the preferred precursor was geranyl diphosphate, rather than neryl diphosphate [PMID 42356], leading to the pathway described here. The first pathway enzyme to be partially purifed and characterized was (+)-borneol dehydrogenase, which catalyzes the last step in the pathway [PMID 677891]. This was followed by a partial purification of (+)-bornyl-diphosphate diphosphatase [PMID 42357] and (+)-bornyl diphosphate synthase [PMID 42356, 9614092].

Reaction steps:
1. geranyl pyrophosphate => (+)-bornyl-pyrophosphate (EC 5.5.1.8; GERANYL-DIPHOSPHATE-CYCLASE-RXN)
   enzyme: bornyl diphosphate synthase [Salvia officinalis], encoded by G-10498; inhibited by p-hydroxymercuribenzoate, diisopropyl fluorophosphate; evidence: PMID 42356, 9614092, 12432096. Note: The first characterization of the enzyme was done in 1979, when the enzyme was partially purified from sage (Salvia officinalis) leaves. The enzyme, whose molecular weight was estimated as 95 kDa, had a strong (20 fold) preference for geranyl diphosphate over neryl diphosphate, and required Mg2+ for activity. In a much later study, a cDNA clone encoding a monoterpene synthase that produces (+)-bornyl-diphosphate was isolated from sage, recombinantly expressed in E. coli, and purified. The recombinant protein (SBS), which had a molecular weight of 69.2 kDa, catalyzed the cyclization of geranyl diphosphate and formed (+)-bornyl-diphosphate as the major product. In addition it also catalyzed significant amounts of (+)-α-pinene, (+)-camphene and limonene. The authors suggested that the enzyme may represent both bornyl diphosphate synthase and (+)-α-pinene synthase, which were considered as distinct enzymes in previous studies. The enzyme is translated as a preprotein bearing an amino-terminal plastid-targeting sequence. The X-ray crystal structure, which was determined at a resolution of 2.0 Å, suggests that the enzyme is a homodimer. Each monomer contains two α-helical domains; the C-terminal domain catalyzes the cyclization of geranyl diphosphate. The role of the N-terminal domain is not defined.
2. +-bornyl-pyrophosphate + H2O => (+)-borneol + pyrophosphate (EC 3.1.3; RXN-13046)
   enzyme: (+)-bornyl-diphosphate diphosphatase [Salvia officinalis], gene not recorded (protein (+)-bornyl-pyrophosphate diphosphatase); evidence: PMID 42357. Note: Two enzymes with (+)-bornyl-diphosphate diphosphatase activity were partially purified from sage (Salvia officinalis). While one of the enzymes appeared to prefer phosphate or pyrophosphate esters of primary allylic alcohols as substrate, the other had a preference for pytophosphate esters of (+)-bornyl-diphosphate and other cyclic monoterpenols. The enzyme, which was partially purified 52-fold, had a molecular weighht of about 20 kDa and an optimal pH of 7.6. Activity was slightly stimulated with addition of 10 mM Mg2+.
3. (+)-borneol + NAD+ <=> (R)-camphor + NADH + H+ (EC 1.1.1.198; +-BORNEOL-DEHYDROGENASE-RXN)
   enzyme: (+)-borneol dehydrogenase [Salvia officinalis], gene not recorded; inhibited by p-hydroxymercuribenzoate; evidence: PMID 677891, 3310901. Note: The enzyme was purified 150-fold from sage (Salvia officinalis) leaf homogenate, and catalyzed the reaction at a rate of 65 nmol/h/mg protein. The reaction was slightly reversible at the optimal pH of 8.0. Activity was soluble, and was highest at shoot tips Acyclic and monocyclic monoterpenols were not readily oxidized, but the enzyme has a very high activity with (-)-thujan-3-ol. It has been shown that the enzyme can not accept (+)-cis-sabinol.

Genes (1): G-10498
